Pathway figure: Model of ScuPA D2 of uPAR signaling in endothelial cells and the inhibitory role of HKa
Paper: Domain 2 of uPAR regulates single-chain urokinase-mediated angiogenesis through β1-integrin and VEGFR2. Gretchen A. LaRusch, et al. Am J Physiol Heart Circ Physiol. 2013 Aug 1;305(3):H305-H320. PMC3742872, F11
Text mining of the figure suggests these Homo sapiens genes: PLAUR, EGFR, B3GNT2, KDR, MAPK3, MAPK1, AKT1, AKT2, AKT3

Caption: Model of ScuPA D2 of uPAR signaling in endothelial cells and the inhibitory role of HKa. ScuPA binds to D1–D3 of uPAR on HUVECs. Interactions with ScuPA with endothelial cells induces uPAR to communicate intracellularly through β1-integrins. Monoclonal antibody 6S6 to β1-integrin blocks this pathway. Cell stimulation through uPAR and integrins requires interactions with VEGFR2. Also, tyrosine inhibitors AG-1478 and PP3 to the EGF receptor (EGFR; HER1) block ScuPA signaling. The MEK inhibitor PD-98059 also blocks ScuPA-induced ERK1/2 phosphorylation. LY-294002, a phosphatidylinositol 3-kinase inhibitor, blocks ScuPA-induced Akt phosphorylation. HKa blocks binding of ScuPA to endothelial cells and D2 of uPAR, which leads to inhibition of pERK1/2, pAkt (Ser473), and angiogenesis. Inhibition of any step of the ScuPA signaling pathways blocks cell proliferation and angiogenesis in HUVEC aortic segments in vitro and Matrigel plugs in vivo.
